Left side:
- (5Z,8Z,11Z,14Z)-eicosatetraenoate [arachidonate]: CHEBI:32395; formula C20H31O2, charge -1; SMILES CCCCC/C=C\C/C=C\C/C=C\C/C=C\CCCC(=O)[O-]
- reduced [NADPH--hemoprotein reductase]: GENERIC:11964; reactive part FMNH2 (CHEBI:57618)
- O2 [dioxygen]: CHEBI:15379; formula O2, charge 0; SMILES O=O
Right side:
- 16(S)-hydroxy-(5Z,8Z,11Z,14Z)-eicosatetraenoate [16(S)-HETE(1−)]: CHEBI:137167; formula C20H31O3, charge -1; SMILES CCCC[C@H](O)/C=C\C/C=C\C/C=C\C/C=C\CCCC(=O)[O-]
- oxidized [NADPH--hemoprotein reductase]: GENERIC:11965; reactive part FMN (CHEBI:58210)
- H2O [water]: CHEBI:15377; formula H2O, charge 0; SMILES O
- H(+) [hydron]: CHEBI:15378; formula H, charge 1; SMILES [H+]
Reaction SMILES (left to right): CCCCC/C=C\C/C=C\C/C=C\C/C=C\CCCC(=O)[O-].CC1=C(C)C=C2C(=C1)NC1=C(NC(=O)NC1=O)N2C[C@H](O)[C@H](O)[C@H](O)COP(=O)([O-])[O-].O=O>>CCCC[C@H](O)/C=C\C/C=C\C/C=C\C/C=C\CCCC(=O)[O-].CC1=C(C)C=C2C(=C1)/N=C1/C(=O)[N-]C(=O)N=C1N2C[C@H](O)[C@H](O)[C@H](O)COP(=O)([O-])[O-].[H]O[H].[H+]
Status: approved, chemically balanced.

Enzymes curated in Swiss-Prot (1 proteins, 1 organisms):
- Mus musculus (Mouse): Cyp2c40, Cytochrome P450 2C40 (P56657; physiological direction left-to-right; experimental; PMID:10908295)

Literature: PMID:10908295

These participants make up RHEA:53312: (5Z,8Z,11Z,14Z)-eicosatetraenoate + reduced [NADPH--hemoprotein reductase] + O2 = 16(S)-hydroxy-(5Z,8Z,11Z,14Z)-eicosatetraenoate + oxidized [NADPH--hemoprotein reductase] + H2O + H(+)
Specific form of: (5Z,8Z,11Z,14Z)-eicosatetraenoate + reduced [NADPH--hemoprotein reductase] + O2 = 16-hydroxy-(5Z,8Z,11Z,14Z)-eicosatetraenoate + oxidized [NADPH--hemoprotein reductase] + H2O + H(+) (RHEA:49972)
